Causal activity model. Organism: Saccharomyces cerevisiae S288C.

1. GDP-Man:Man(1)GlcNAc(2)-PP-Dol alpha-1,3-mannosyltransferase activity, enabled by ALG2 [GO_REF:0000123]
   GDP-alpha-D-mannose(2-) + beta-D-Man-(1->4)-beta-D-GlcNAc-(1->4)-D-GlcNAc(PP-Dol) => chemical entity + alpha-D-mannosyl-beta-D-mannosyldiacetylchitobiosyldiphosphodolichol + GDP(3-) [GO_REF:0000123]
   occurs in: cytosol [GO_REF:0000123]
   part of: dolichol-linked oligosaccharide biosynthetic process [GO_REF:0000123]
   provides input for step 2 (ALG2 initiation-specific glycolipid 1,6-alpha-mannosyltransferase activity) [GO_REF:0000123]

2. initiation-specific glycolipid 1,6-alpha-mannosyltransferase activity, enabled by ALG2 [GO_REF:0000123]
   alpha-D-mannosyl-beta-D-mannosyldiacetylchitobiosyldiphosphodolichol + GDP-alpha-D-mannose(2-) => alpha-D-Man-(1->3)-[alpha-D-Man-(1->6)]-beta-D-Man-(1->4)-beta-D-GlcNAc-(1->4)-2-alpha-D-GlcNAc(PP-Dol) + GDP(3-) [GO_REF:0000123]
   occurs in: cytosol [GO_REF:0000123]
   part of: dolichol-linked oligosaccharide biosynthetic process [GO_REF:0000123]
   provides input for step 3 (ALG11 alpha-1,2-mannosyltransferase activity) [GO_REF:0000123]

3. alpha-1,2-mannosyltransferase activity, enabled by ALG11 [GO_REF:0000123]
   alpha-D-Man-(1->3)-[alpha-D-Man-(1->6)]-beta-D-Man-(1->4)-beta-D-GlcNAc-(1->4)-2-alpha-D-GlcNAc(PP-Dol) + GDP-alpha-D-mannose(2-) => chemical entity + GDP(3-) [GO_REF:0000123]
   occurs in: cytosol [GO_REF:0000123]
   part of: dolichol-linked oligosaccharide biosynthetic process [GO_REF:0000123]
   provides input for step 5 (ALG11 alpha-1,2-mannosyltransferase activity) [GO_REF:0000123]; step 4 (alpha-Man-(1->2)-alpha-Man-(1->2)-alpha-Man-(1->3)-[alpha-Man-(1->2)-alpha-Man-(1->3)-alpha-Man-(1->6)]-beta-Man-(1->4)-beta-GlcNAc-(1->4)-alpha-GlcNAc(PP-Dol)) [GO_REF:0000123]

4. alpha-Man-(1->2)-alpha-Man-(1->2)-alpha-Man-(1->3)-[alpha-Man-(1->2)-alpha-Man-(1->3)-alpha-Man-(1->6)]-beta-Man-(1->4)-beta-GlcNAc-(1->4)-alpha-GlcNAc(PP-Dol)

5. alpha-1,2-mannosyltransferase activity, enabled by ALG11 [GO_REF:0000123]
   GDP-alpha-D-mannose(2-) + unnamed entity => (alpha-D-mannosyl)4-beta-D-mannosyldiacetylchitobiosyldiphosphodolichol + GDP(3-) [GO_REF:0000123]
   occurs in: cytosol [GO_REF:0000123]
   part of: dolichol-linked oligosaccharide biosynthetic process [GO_REF:0000123]
   provides input for step 6 (ALG3 dol-P-Man:Man(5)GlcNAc(2)-PP-Dol alpha-1,3-mannosyltransferase activity) [GO_REF:0000123]

6. dol-P-Man:Man(5)GlcNAc(2)-PP-Dol alpha-1,3-mannosyltransferase activity, enabled by ALG3 [GO_REF:0000123]
   dolichyl D-mannosyl phosphate + (alpha-D-mannosyl)4-beta-D-mannosyldiacetylchitobiosyldiphosphodolichol => dolichyl phosphate + glycan G10595 [GO_REF:0000123]
   occurs in: cytosol [GO_REF:0000123]
   part of: dolichol-linked oligosaccharide biosynthetic process [GO_REF:0000123]
   provides input for step 7 (ALG9 dol-P-Man:Man(6)GlcNAc(2)-PP-Dol alpha-1,2-mannosyltransferase activity) [GO_REF:0000123]

7. dol-P-Man:Man(6)GlcNAc(2)-PP-Dol alpha-1,2-mannosyltransferase activity, enabled by ALG9 [GO_REF:0000123]
   dolichyl D-mannosyl phosphate + glycan G10595 => dolichyl phosphate + alpha-Man-(1->2)-alpha-Man-(1->2)-alpha-Man-(1->3)-[alpha-Man-(1->2)-alpha-Man-(1->3)-alpha-Man-(1->6)]-beta-Man-(1->4)-beta-GlcNAc-(1->4)-alpha-GlcNAc(PP-Dol) [GO_REF:0000123]
   occurs in: cytosol [GO_REF:0000123]
   part of: dolichol-linked oligosaccharide biosynthetic process [GO_REF:0000123]
   provides input for step 8 (ALG12 alpha-1,6-mannosyltransferase activity) [GO_REF:0000123]

8. alpha-1,6-mannosyltransferase activity, enabled by ALG12 [GO_REF:0000123]
   dolichyl D-mannosyl phosphate + alpha-Man-(1->2)-alpha-Man-(1->2)-alpha-Man-(1->3)-[alpha-Man-(1->2)-alpha-Man-(1->3)-alpha-Man-(1->6)]-beta-Man-(1->4)-beta-GlcNAc-(1->4)-alpha-GlcNAc(PP-Dol) => dolichyl phosphate + alpha-Man-(1->2)-alpha-Man-(1->2)-alpha-Man-(1->3)-[alpha-Man-(1->6)-[alpha-Man-(1->2)-alpha-Man-(1->3)]-alpha-Man-(1->6)]-beta-Man-(1->4)-beta-GlcNAc-(1->4)-alpha-GlcNAc(PP-Dol) [GO_REF:0000123]
   occurs in: cytosol [GO_REF:0000123]
   part of: dolichol-linked oligosaccharide biosynthetic process [GO_REF:0000123]
   provides input for step 9 (ALG9 dol-P-Man:Man(8)GlcNAc(2)-PP-Dol alpha-1,2-mannosyltransferase activity) [GO_REF:0000123]

9. dol-P-Man:Man(8)GlcNAc(2)-PP-Dol alpha-1,2-mannosyltransferase activity, enabled by ALG9 [GO_REF:0000123]
   dolichyl D-mannosyl phosphate + alpha-Man-(1->2)-alpha-Man-(1->2)-alpha-Man-(1->3)-[alpha-Man-(1->6)-[alpha-Man-(1->2)-alpha-Man-(1->3)]-alpha-Man-(1->6)]-beta-Man-(1->4)-beta-GlcNAc-(1->4)-alpha-GlcNAc(PP-Dol) => dolichyl phosphate + alpha-Man-(1->2)-alpha-Man-(1->2)-alpha-Man-(1->3)-[alpha-Man-(1->2)-alpha-Man-(1->3)-[alpha-Man-(1->2)-alpha-Man-(1->6)]-alpha-Man-(1->6)]-beta-Man-(1->4)-beta-GlcNAc-(1->4)-alpha-GlcNAc(PP-Dol) [GO_REF:0000123]
   occurs in: cytosol [GO_REF:0000123]
   part of: dolichol-linked oligosaccharide biosynthetic process [GO_REF:0000123]
   provides input for step 10 (ALG6 dolichyl pyrophosphate Man9GlcNAc2 alpha-1,3-glucosyltransferase activity) [GO_REF:0000123]

10. dolichyl pyrophosphate Man9GlcNAc2 alpha-1,3-glucosyltransferase activity, enabled by ALG6 [GO_REF:0000123]
   alpha-Man-(1->2)-alpha-Man-(1->2)-alpha-Man-(1->3)-[alpha-Man-(1->2)-alpha-Man-(1->3)-[alpha-Man-(1->2)-alpha-Man-(1->6)]-alpha-Man-(1->6)]-beta-Man-(1->4)-beta-GlcNAc-(1->4)-alpha-GlcNAc(PP-Dol) + dolichyl beta-D-glucosyl phosphate(1-) => alpha-D-Glcp-(1->3)-alpha-D-Manp-(1->2)-alpha-D-Manp-(1->2)-alpha-D-Manp-(1->3)-[alpha-D-Manp-(1->2)-alpha-D-Manp-(1->3)-[alpha-D-Manp-(1->2)-alpha-D-Manp-(1->6)]-alpha-D-Manp-(1->6)]-beta-D-Manp-(1->4)-beta-D-GlcpNAc-(1->4)-alpha-D-GlcpNAc + dolichyl phosphate [GO_REF:0000123]
   occurs in: cytosol [GO_REF:0000123]
   part of: dolichol-linked oligosaccharide biosynthetic process [GO_REF:0000123]
   provides input for step 11 (ALG8 dolichyl pyrophosphate Glc1Man9GlcNAc2 alpha-1,3-glucosyltransferase activity) [GO_REF:0000123]

11. dolichyl pyrophosphate Glc1Man9GlcNAc2 alpha-1,3-glucosyltransferase activity, enabled by ALG8 [GO_REF:0000123]
   alpha-D-Glcp-(1->3)-alpha-D-Manp-(1->2)-alpha-D-Manp-(1->2)-alpha-D-Manp-(1->3)-[alpha-D-Manp-(1->2)-alpha-D-Manp-(1->3)-[alpha-D-Manp-(1->2)-alpha-D-Manp-(1->6)]-alpha-D-Manp-(1->6)]-beta-D-Manp-(1->4)-beta-D-GlcpNAc-(1->4)-alpha-D-GlcpNAc + dolichyl beta-D-glucosyl phosphate(1-) => alpha-D-Glcp-(1->3)-alpha-D-Glcp-(1->3)-alpha-D-Manp-(1->2)-alpha-D-Manp-(1->2)-alpha-D-Manp-(1->3)-[alpha-D-Manp-(1->2)-alpha-D-Manp-(1->3)-[alpha-D-Manp-(1->2)-alpha-D-Manp-(1->6)]-alpha-D-Manp-(1->6)]-beta-D-Manp-(1->4)-beta-D-GlcpNAc-(1->4)-alpha-D-GlcpNAc + dolichyl phosphate [GO_REF:0000123]
   occurs in: cytosol [GO_REF:0000123]
   part of: dolichol-linked oligosaccharide biosynthetic process [GO_REF:0000123]
   provides input for step 12 (DIE2 dolichyl pyrophosphate Glc2Man9GlcNAc2 alpha-1,2-glucosyltransferase activity) [GO_REF:0000123]

12. dolichyl pyrophosphate Glc2Man9GlcNAc2 alpha-1,2-glucosyltransferase activity, enabled by DIE2 [GO_REF:0000123]
   alpha-D-Glcp-(1->3)-alpha-D-Glcp-(1->3)-alpha-D-Manp-(1->2)-alpha-D-Manp-(1->2)-alpha-D-Manp-(1->3)-[alpha-D-Manp-(1->2)-alpha-D-Manp-(1->3)-[alpha-D-Manp-(1->2)-alpha-D-Manp-(1->6)]-alpha-D-Manp-(1->6)]-beta-D-Manp-(1->4)-beta-D-GlcpNAc-(1->4)-alpha-D-GlcpNAc + dolichyl beta-D-glucosyl phosphate(1-) => Glc(alpha1->2)Glc(alpha1->3)Glc(alpha1->3)Man(alpha1->2)Man(alpha1->2)Man(alpha1->3)[Man(alpha1->2)Man(alpha1->3)[Man(alpha1->2)Man(alpha1->6)]Man(alpha1->6)]Man(beta1->4)GlcNAc(beta1->4)alpha-GlcNAc + dolichyl phosphate [GO_REF:0000123]
   occurs in: cytosol [GO_REF:0000123]
   part of: dolichol-linked oligosaccharide biosynthetic process [GO_REF:0000123]

13. UDP-N-acetylglucosamine-dolichyl-phosphate N-acetylglucosaminephosphotransferase activity, enabled by ALG7 [GO_REF:0000123]
   dolichyl phosphate + UDP-N-acetyl-alpha-D-glucosamine(2-) => N-acetyl-D-glucosaminyldiphosphodolichol + uridine 5'-monophosphate(2-) [GO_REF:0000123]
   occurs in: cytosol [GO_REF:0000123]
   part of: dolichol-linked oligosaccharide biosynthetic process [GO_REF:0000123]
   provides input for step 14 (CPX-1643 N-acetylglucosaminyldiphosphodolichol N-acetylglucosaminyltransferase activity) [GO_REF:0000123]

14. N-acetylglucosaminyldiphosphodolichol N-acetylglucosaminyltransferase activity, enabled by CPX-1643 [GO_REF:0000123]
   N-acetyl-D-glucosaminyldiphosphodolichol + UDP-N-acetyl-alpha-D-glucosamine(2-) => N,N'-diacetylchitobiosyldiphosphodolichol + hydron + UDP(3-) [GO_REF:0000123]
   occurs in: cytosol [GO_REF:0000123]
   part of: dolichol-linked oligosaccharide biosynthetic process [GO_REF:0000123]
   provides input for step 15 (ALG1 chitobiosyldiphosphodolichol beta-mannosyltransferase activity) [GO_REF:0000123]

15. chitobiosyldiphosphodolichol beta-mannosyltransferase activity, enabled by ALG1 [GO_REF:0000123]
   N,N'-diacetylchitobiosyldiphosphodolichol + GDP-alpha-D-mannose(2-) => GDP(3-) + beta-D-Man-(1->4)-beta-D-GlcNAc-(1->4)-D-GlcNAc(PP-Dol) [GO_REF:0000123]
   occurs in: cytosol [GO_REF:0000123]
   part of: dolichol-linked oligosaccharide biosynthetic process [GO_REF:0000123]
   provides input for step 1 (ALG2 GDP-Man:Man(1)GlcNAc(2)-PP-Dol alpha-1,3-mannosyltransferase activity) [GO_REF:0000123]

Gene products: ALG1, ALG11, ALG12, ALG2, ALG3, ALG6, ALG7, ALG8, ALG9, CPX-1643, DIE2

Model: lipid-linked oligosaccharide biosynthesis